Kinetic measurements of one enzymatic reaction
Homo sapiens: aldehyde dehydrogenase (NAD+) (EC 1.2.1.3). Source: Aldehyde dehydrogenase. Covalent intermediate in aldehyde dehydrogenation and ester hydrolysis (PMID 1546951).
  - forward direction; tissue liver; rate law Michaelis-Menten; pH 7, 25 °C; concentration(p-(dimethylamino)cinnamaldehyde) 9e-06 to 2.8e-05 M, concentration(NAD+) 0.0005 M, concentration(unknown compound) 2.38e-07 M, Km(p-(dimethylamino)cinnamaldehyde) 1.2e-06 to 5e-06 M, kcat 5e-07 to 6.667e-07 mol s^-1 g^-1
Homo sapiens: aldehyde dehydrogenase (NAD+) (EC 1.2.1.3). Source: Kinetics and Specificity of Human Liver Aldehyde Dehydrogenases toward Aliphatic, Aromatic, and Fused Polycyclic Aldehydes (PMID 8605195).
  - forward direction; tissue liver; pH 9.5, 25 °C; kcat 8.167 ± 0.6667 s^-1, Km(p-(dimethylamino)cinnamaldehyde) 9e-07 ± 2e-07 M
Homo sapiens: aldehyde dehydrogenase (NAD+) (EC 1.2.1.3), ALDH2 (P05091). Source: Aldehyde dehydrogenase. Covalent intermediate in aldehyde dehydrogenation and ester hydrolysis (PMID 1546951).
  - forward direction; tissue liver; rate law Michaelis-Menten; pH 7, 25 °C; concentration(unknown compound) 3.22e-07 M, concentration(NAD+) 0.0005 M, concentration(p-(dimethylamino)cinnamaldehyde) 9e-06 to 2.8e-05 M, kcat 5e-07 mol s^-1 g^-1, Km(p-(dimethylamino)cinnamaldehyde) 2e-07 to 4e-07 M
Homo sapiens: aldehyde dehydrogenase (NAD+) (EC 1.2.1.3), ALDH2 (P05091). Source: Kinetics and Specificity of Human Liver Aldehyde Dehydrogenases toward Aliphatic, Aromatic, and Fused Polycyclic Aldehydes (PMID 8605195).
  - forward direction; tissue liver; pH 9.5, 25 °C; Km(p-(dimethylamino)cinnamaldehyde) 5e-09 ± 2e-09 M, kcat 0.45 ± 0.1167 s^-1
Rattus norvegicus: aldehyde dehydrogenase (NAD+) (EC 1.2.1.3), Aldh1a1 (P51647). Source: Involvement of serine 74 in the enzyme-coenzyme interaction of rat liver mitochondrial aldehyde dehydrogenase (PMID 8043582).
  - forward direction; tissue liver; rate law Michaelis-Menten; recombinant; pH 7.4, 25 °C; Vmax/Km(p-(dimethylamino)cinnamaldehyde) 2.033 l g^-1 s^-1, Vmax 2e-06 mol s^-1 g^-1, Km(p-(dimethylamino)cinnamaldehyde) 1e-07 M
  - forward direction; tissue liver; Vmax/Km(p-(dimethylamino)cinnamaldehyde) 0.2833 l g^-1 s^-1, Km(p-(dimethylamino)cinnamaldehyde) 3e-07 M, Vmax 8.333e-08 mol s^-1 g^-1

Reaction: NAD+ + H2O + p-(dimethylamino)cinnamaldehyde <-> NADH + H+ + p-(dimethylamino)cinnamate (SABIO-RK)
MetaNetX Reaction: MNXR133079